Organism: Saccharomyces cerevisiae S288C
EC: 5.-.-.-

## Reactions catalysed
α-D-Glucose <=> β-D-Glucose

Enzyme or complex: Aldose 1-epimerase (Uncharacterized isomerase YNR071C, YNR071C, UniProt P53757)